# hsa-miR-221-3p

Organism: Homo sapiens
Source: miRTarBase
Content: experimentally tested microRNA to target interactions; genes are those of the organism named

Repressed targets with strong evidence (78):
- STMN1 (stathmin 1): Luciferase reporter assay, qRT-PCR, Western blot (site GUGUUGGUCUUUCUAAUGUAGCU); PMID 25928257
- BNIP3 (BCL2 interacting protein 3): Luciferase reporter assay, Microarray, qRT-PCR, Western blot; PMID 20018759
- PDGFA (platelet derived growth factor subunit A): Microarray, luciferasereporterassay, westernblotting, qrt-pcr; PMID 32898999
- ETS1 (ETS proto-oncogene 1, transcription factor): Luciferase reporter assay, Northern blot, qRT-PCR, Western blot (site CUUAGAGAUGUAGCG); Immunocytochemistry, Microarray, qRT-PCR, Western blot (site UGAGGUAGCUUAGAGAUGUAGCG, UGAGGAUGUAAGUGUCGAUGUU); PMID 21310411, 27349463
- RAD51 (RAD51 recombinase): Western blot; PMID 24036252
- CDKN1B (cyclin dependent kinase inhibitor 1B): Luciferase reporter assay, Western blot, Northern blot;Western blot (site UGCCUCUAAAAGCGUUGGAUGUAGCA, AUAGUUUUUACCUUUUAUGUAGCA); Luciferase reporter assay, qRT-PCR, Western blot; Luciferase reporter assay, Western blot (site ATGTAGC, TGTAGCA); Luciferase reporter assay, Reporter assay (site GCCTCTAAAAGCGTTGGATGTAGCAT, ATATAGTTTTTACCTTTTATGTAGCAC); Luciferase reporter assay, Western blot, Reporter assay (site CUCUAAAAGCGUUGGAUGUAGCA, UAGUUUUUACCUUUUAUGUAGCA); qRT-PCR, Luciferase reporter assay, Western blot; Western blot, Northern blot (site CUCUAAAAGCGUUGGAUGUAGCA, UAGUUUUUACCUUUUAUGUAGCA); Luciferase reporter assay, Western blot; Luciferase reporter assay; Luciferase reporter assay, qRT-PCR, Western blot (site TGCCTCTAAAAGCGTTGGATGTAGCA, TGCCTCTAAAAGCGTTGGAcagctgA); Northern blot, qRT-PCR, Western blot; Immunohistochemistry, In situ hybridization, Luciferase reporter assay, Northern blot, Western blot, Reporter assay;Western blot (site UGCCUCUAAAAGCGUUGGAUGUAGCA, AUAGUUUUUACCUUUUAUGUAGCA); Luciferase reporter assay, qRT-PCR, Western blot, Reporter assay; qRT-PCR, Western blot; Immunohistochemistry, Luciferase reporter assay, qRT-PCR, Western blot; Flow, Luciferase reporter assay, qRT-PCR, Western blot; Luciferase reporter assay, Western blot, qRT-PCR, Northern blot, immunohistochemistry, Microarray, Immunohistochemistry, In situ hybridization, Reporter assay;Western blot, Other, Sequencing, Reporter assay, Northern blot;Western blot, PAR-CLIP, Flow; PMID 17569667, 19088079, 18155131, 17914108, 18413744, 19153141, 19107213, 19859555, 18246122, 19150885, 18521080, 18834855 and 13 more
- PIK3R1 (phosphoinositide-3-kinase regulatory subunit 1): Western blot; PMID 24147037
- ICAM1 (intercellular adhesion molecule 1): Luciferase reporter assay, Western blot (site CCCUCCAUAGACAUGUGUAGCAU, CCCUCCAUAGACAUGACAUCGAU); Luciferase reporter assay (site UGUAGC); PMID 20110463, 28338009
- CORO1A (coronin 1A): Western blot; Western blot, Other; PMID 21226887, 19153141
- HMGA1 (high mobility group AT-hook 1): Luciferase reporter assay, Western blotting, Immunohistochemistry (IHC), qRT-PCR; PMID 32477928
- ADAMTS6 (ADAM metallopeptidase with thrombospondin type 1 motif 6): Luciferase reporter assay, qRT-PCR, Western blot (site UUAAAACUGUUUAAAAUGUAGCU, UUAAAACUGUUUAAATACATCGU); PMID 27542224
- BMF (Bcl2 modifying factor): Luciferase reporter assay, qRT-PCR, Western blot (site GGAGACCCAGUGAGAAUGUAGCA); PMID 19671867
- SOCS3 (suppressor of cytokine signaling 3): Luciferase reporter assay, Western blot (site UGACAAUUUACAGGAAUGUAGCA); PMID 25019494
- RAB1A (RAB1A, member RAS oncogene family): Luciferase reporter assay, QRTPCR, Western blot (site CCTGAATTGTACTGTATGTAGCA, CCTGAATTGTACTGTTTCTTGCA); PMID 23770851
- MMP2 (matrix metallopeptidase 2): Western blot; PMID 24147037
- DDIT4 (DNA damage inducible transcript 4): Luciferase reporter assay, Microarray, qRT-PCR, Western blot, Reporter assay;Western blot;qRT-PCR;Microarray;Other (site ACAUACCCCUCAGUACAGUACUGUAGC, ACAUACCCCUCAGUACGUCGACA); PMID 20018759
- SOCS5 (suppressor of cytokine signaling 5): Luciferase reporter assay, Western blotting, qRT-PCR; PMID 32373087
- KIT (KIT proto-oncogene, receptor tyrosine kinase): Luciferase reporter assay, qRT-PCR, Western blot; qRT-PCR, Western blot; Luciferase reporter assay; Northern blot, qRT-PCR, Western blot; Reporter assay;Microarray; Reporter assay; Luciferase reporter assay, qRT-PCR, Western blot, Northern blot, Other, Reporter assay;Microarray, Reporter assay, rna-seq (site AAAUGUAGCA); Luciferase reporter assay, qRT-PCR, Western blot, Northern blot, Other, Reporter assay;Microarray, Reporter assay, rna-seq; PMID 19088079, 19126397, 18246122, 18983236, 18417445, 16365291, 20018759, 16330772, 32943991, 33187494, 19942715, 20130964 and 2 more
- BCL2L11 (BCL2 like 11): Luciferase reporter assay, qRT-PCR, Western blot (site UCUAGGACCCCAGCGUAUGUAGCA); PMID 26503209
- CREB1 (cAMP responsive element binding protein 1): Immunohistochemistry (IHC), Luciferase reporter assay, Microarray, qRT-PCR, Western blotting (site AAGUUCUUAUUGAUUAGUGAAUGUAGCUUAAGC); PMID 32300145
- TBK1 (TANK binding kinase 1): Reporter assay;Western blot;Microarray; PMID 20018759
- HECTD2 (HECT domain E3 ubiquitin protein ligase 2): Luciferase reporter assay, QRTPCR, Western blot (site AATATAATCTTTTATATGTAGCA, AATATAATCTTTTATTTCTAGCA); PMID 23770851
- PTEN (phosphatase and tensin homolog): FACS, Flow, Luciferase reporter assay, Northern blot, Western blot; Flow, Immunohistochemistry, Luciferase reporter assay, qRT-PCR, Western blot (site CAGTTG-AAAAAAGGTTGTGTAGCTGTG); Luciferase reporter assay; Luciferase reporter assay, qRT-PCR, Western blot; Luciferase reporter assay, qRT-PCR, Western blot (site AGUUGAAAAAAGGUUGUGUAGCU); Luciferase reporter assay, qRT-PCR, Western blot (site CAGTTGAAAAAAGGTTGTGTAGCTGTG); FACS, Flow, Luciferase reporter assay, Northern blot, Western blot, Immunohistochemistry, qRT-PCR, Other; PMID 20618998, 19962668, 23372675, 24286315, 27644883, 26501139, 34107168
- APAF1 (apoptotic peptidase activating factor 1): Luciferase reporter assay, QRTPCR, Western blot; Western blot, Immunohistochemistry, Luciferase reporter assay (site AUGUAGC); PMID 23630541, 25586265
- ASZ1 (ankyrin repeat, SAM and basic leucine zipper domain containing 1): Luciferase reporter assay, Microarray, qRT-PCR, Western blot; PMID 23579640
- RB1 (RB transcriptional corepressor 1): Luciferase reporter assay, QRTPCR, Western blot; PMID 23630541
- RUNX1 (RUNX family transcription factor 1): qRT-PCR, Western blot; PMID 24329418
- CREBZF (CREB/ATF bZIP transcription factor): Reporter assay;Microarray; PMID 20018759
- DICER1 (dicer 1, ribonuclease III): Luciferase reporter assay (site UUCAUGUAGCACAGA); PMID 21761362
- TNFSF10 (TNF superfamily member 10): Western blot; PMID 18246122
- TICAM1 (TIR domain containing adaptor molecule 1): Luciferase reporter assay, Northern blot, qRT-PCR, Western blot (site CCCUCCAUAGACAUGUGUAGCAU); PMID 21236259
- CTCF (CCCTC-binding factor): Luciferase reporter assay, QRTPCR, Western blot; PMID 23630541
- TCEAL1 (transcription elongation factor A like 1): Western blot; PMID 21226887
- THBS1 (thrombospondin 1): Luciferase reporter assay (site cagatgtagcaggaaaatage); PMID 37720423
- CERS2 (ceramide synthase 2): Luciferase reporter assay, qRT-PCR, Western blot (site AAGUUUGGCAUCAAUGAUGUAGC, AAGUUUGGCAUCAAUGAUCAUCC); PMID 22393241
- BNIP3L (BCL2 interacting protein 3 like): Reporter assay;Western blot;qRT-PCR;Microarray; PMID 20018759
- GJA1 (gap junction protein alpha 1): Luciferase reporter assay, Western blot, Immunofluorescence (site UUAGAAUGUAGCa, ucucucucuuUUAGAAUGUAGCa); PMID 22294051
- HOXB5 (homeobox B5): Gluc assay (site CTCAGTGATTCGCTTTTGGTATTTGTTTGTAGCT); PMID 18794255
- TCL6 (T cell leukemia/lymphoma 6): Luciferase reporter assay, qRT-PCR, In situ hybridization; PMID 32047545
- CDKN1C (cyclin dependent kinase inhibitor 1C): Reporter assay, Luciferase reporter assay, qRT-PCR, Western blot, Northern blot (site CGGCUGGGACCGUUCAUGUAGCA); Luciferase reporter assay, Western blot, Reporter assay (site CGGCUGGGACCGUUCAUGUAGCA); qRT-PCR, Luciferase reporter assay, Western blot; Luciferase reporter assay, qRT-PCR, Western blot (site CGGCUGGGACGGACCGUUCAUGUAGCA); Reporter assay;Microarray; PMID 18521080, 18413744, 19153141, 21278784, 20018759
- BRWD3 (bromodomain and WD repeat domain containing 3): Luciferase reporter assay, Western blotting, Microarray, RNA-seq, qRT-PCR, Flow cytometry; PMID 32188026
- FOXO3 (forkhead box O3): qRT-PCR, ChIP, Luciferase reporter assay, Western blot, Northern blot (site GUGGUUAUAGUAGACUGUAGCAC); PMID 20388878
- CXCL12 (C-X-C motif chemokine ligand 12): Luciferase reporter assay, qRT-PCR, Western blot (site UUUCACCAUUUGAUUAUGUAGCA, UUUCACCAUUUGAUUUACAUCGA); PMID 28236026
- ESR1 (estrogen receptor 1): Luciferase reporter assay, qRT-PCR, Western blot (site AUGACAGACAAUCUUAUGUAGCA, AAGCUUUUAUAUGACUGUAGCAG); Luciferase reporter assay (site ACAUCG); PMID 18790736, 26236014
- BBC3 (BCL2 binding component 3): Immunohistochemistry, In situ hybridization, Luciferase reporter assay, Northern blot, Western blot (site GGGACUUUCUCUGCACCAUGUAGC); Luciferase reporter assay (site CUUUCUCUGCACCAUGUAGCA); Luciferase reporter assay, qRT-PCR, Western blot, Reporter assay (site GGGACUUUCUCUGC--ACCAUGUAGCA); Immunoblot, In situ hybridization, Luciferase reporter assay, Microarray, qRT-PCR, AGO2 binding RNA immunoprecipitation qRT-PCR,  (site GACUUUCUCUGCACCAUGUAGCA, GACTTTCTCTGCACCTACATCGT); Immunohistochemistry, In situ hybridization, Luciferase reporter assay, Northern blot, Western blot, Other, Reporter assay;Microarray, qRT-PCR, Reporter assay; PMID 20813046, 21042732, 22075712, 26249174, 33336275
- RECK (reversion inducing cysteine rich protein with kazal motifs): Luciferase reporter assay, qRT-PCR, Western blot; Flow, Luciferase reporter assay, qRT-PCR, Western blot (site 5'AAUAGUCAGUGCUGAUGUAGCA3', 5'AAUAUGUCAGUGCUGUACAUCGA3'); PMID 24269686, 26364844
- BECN1 (beclin 1): Luciferase reporter assay, qRT-PCR, Western blot; PMID 27940575
- SOCS1 (suppressor of cytokine signaling 1): Luciferase reporter assay, Western blot (site GGUCCCCCUGGUUGUUGUAGCAG); Luciferase reporter assay, Western blot, qrt-pcr, microarray (site GGUCCCCCUGGUUGUUGUAGCAG); PMID 25019494, 33955508
- FMR1 (fragile X messenger ribonucleoprotein 1): Luciferase reporter assay; PMID 23390134
- GAS5 (growth arrest specific 5): Luciferase reporter assay, qRT-PCR, Western blotting; PMID 31878844
- MDM2 (MDM2 proto-oncogene): Luciferase reporter assay, qRT-PCR, Western blot; PMID 24324033
- ADAM1A (ADAM metallopeptidase domain 1A (pseudogene)): Luciferase reporter assay; PMID 24736554
- ANXA1 (annexin A1): Luciferase reporter assay, QRTPCR, Western blot; PMID 23630541
- TIMP3 (TIMP metallopeptidase inhibitor 3): Flow, Immunohistochemistry, Luciferase reporter assay, qRT-PCR, Western blot (site AUUUAAAAUCAUUU-AUGUAGCUGAG); Immunohistochemistry, In situ hybridization, qRT-PCR, Western blot (site AUGUAGC); ELISA, Luciferase reporter assay, qRT-PCR, Western blot (site AAUUUAAAAUCAUUUAUGUAGCU); Flow, Immunohistochemistry, Luciferase reporter assay, qRT-PCR, Western blot, In situ hybridization, ELISA; PMID 19962668, 22009755, 22681957, 20130964, 32306499
- NAIP (NLR family apoptosis inhibitory protein): Western blot; PMID 18759060
- ZEB2 (zinc finger E-box binding homeobox 2): Reporter assay;Western blot;qRT-PCR; PMID 20516212
- MGMT (O-6-methylguanine-DNA methyltransferase): Luciferase reporter assay, Western blot; PMID 24147153
- MX1 (MX dynamin like GTPase 1): ELISA, Luciferase reporter assay, RNA-seq, Western blotting; PMID 32209695
- MYBL1 (MYB proto-oncogene like 1): Reporter assay;Microarray; PMID 20018759
- TRPS1 (transcriptional repressor GATA binding 1): Immunofluorescence, Immunoprecipitaion, Luciferase reporter assay, Microarray, qRT-PCR, Western blot (site GCAAAUGUAGCAAACA, GCAAAACUAGCAAACA); PMID 21673316
- GRB10 (growth factor receptor bound protein 10): Luciferase reporter assay; PMID 26236014
- SSX2IP (SSX family member 2 interacting protein): Luciferase reporter assay, qRT-PCR (site TTTGTAGCACA, TTACTAGCACA); PMID 23776679
- DKK2 (dickkopf Wnt signaling pathway inhibitor 2): Reporter assay;Microarray; Luciferase reporter assay, qRT-PCR, Western blot; PMID 20018759, 27501171
- WEE1 (WEE1 G2 checkpoint kinase): Luciferase reporter assay, QRTPCR, Western blot; PMID 23630541
- ARF4 (ARF GTPase 4): Luciferase reporter assay (site AGTTTGCTAATTTAAAAATGTAGCA, AGTTTGCTAATTTAAAAATGGCTCA); Luciferase reporter assay, qRT-PCR, Western blot (site AGTTTGCTAATTTAAAAATGTAGCA, AGTTTGCTAATTTAAAAATGGCTCA); PMID 28057486, 28025995
- DIRAS3 (DIRAS family GTPase 3): Immunohistochemistry, Luciferase reporter assay, qRT-PCR, Western blot; Flow, Luciferase reporter assay, qRT-PCR (site GAAGAGGAGAACAAAAAUGUAGCA); PMID 21071579, 23801152
- MEOX2 (mesenchyme homeobox 2): Western blot;qRT-PCR; PMID 20516212
- STAT5A (signal transducer and activator of transcription 5A): Luciferase reporter assay; PMID 24736554
- DVL2 (dishevelled segment polarity protein 2): Western blot;qRT-PCR; PMID 21487968
- PAK1 (p21 (RAC1) activated kinase 1): Luciferase reporter assay (site gaaauggucuuagcuauguagca, gaaauggucuuagcuuagaugca); PMID 23333386
- HIF1A (hypoxia inducible factor 1 subunit alpha): Luciferase reporter assay, Western blotting, qRT-PCR, In situ hybridization (site GATATGCATATATCTAGAAGGT); PMID 32873879
- TMED7 (transmembrane p24 trafficking protein 7): Western blot; Reporter assay;qRT-PCR; Western blot, Other, Reporter assay;qRT-PCR; PMID 21226887, 20018759, 18708351, 19424584, 19859555, 18834855, 19150885, 18983236, 19153141
- ARNT (aryl hydrocarbon receptor nuclear translocator): qRT-PCR, Western blot; PMID 24329418
- RIGI (RNA sensor RIG-I): ELISA, Luciferase reporter assay, RNA-seq, Western blotting; PMID 32209695
- TP53INP1 (tumor protein p53 inducible nuclear protein 1): Luciferase reporter assay, Western blotting, Immunohistochemistry (IHC), qRT-PCR; PMID 32477928
- ATG10 (autophagy related 10): Luciferase reporter assay, Western blotting, Flow cytometry; PMID 32704465
- FOS (Fos proto-oncogene, AP-1 transcription factor subunit): qRT-PCR, Luciferase reporter assay, Western blot, Northern blot (site UUACCUCUUCCGGAGAUGUAGCA); Luciferase reporter assay (site UUACCUCUUCCGGAGAUGUAGCA); qRT-PCR, Luciferase reporter assay, Western blot, Northern blot, Other, PAR-CLIP, microarray; PMID 20299489, 23400877, 32280695, 32188026
- MBD2 (methyl-CpG binding domain protein 2): Luciferase reporter assay, qRT-PCR; PMID 26788506

Tested and not found to be a functional target (9):
- BRAP (BRCA1 associated protein): Reporter assay;Microarray; PMID 20018759
- SIRT1 (sirtuin 1): Luciferase reporter assay, QRTPCR, Western blot; PMID 24892674
- TP53 (tumor protein p53): Western blot; PMID 21226887
- USP18 (ubiquitin specific peptidase 18): Reporter assay;Microarray; PMID 20018759
- HOXC10 (homeobox C10): qRT-PCR; PMID 20516212
- POU3F2 (POU class 3 homeobox 2): qRT-PCR; PMID 20516212
- SELE (selectin E): Luciferase reporter assay; PMID 19949084
- ARIH2 (ariadne RBR E3 ubiquitin protein ligase 2): Reporter assay;Microarray; PMID 20018759
- HMGXB4 (HMG-box containing 4): Reporter assay;Microarray; PMID 20018759

Weak evidence from CLASH, PMID 23622248 (142):
- ACIN1 (apoptotic chromatin condensation inducer 1)
- ACTB (actin beta)
- ACTG1 (actin gamma 1)
- ADD1 (adducin 1)
- ADGRL2 (adhesion G protein-coupled receptor L2)
- AMMECR1L (AMMECR1 like)
- AMOT (angiomotin)
- ANKRD28 (ankyrin repeat domain 28)
- AP2A1 (adaptor related protein complex 2 subunit alpha 1)
- AP3B1 (adaptor related protein complex 3 subunit beta 1)
- ARHGAP42 (Rho GTPase activating protein 42)
- ARHGEF18 (Rho/Rac guanine nucleotide exchange factor 18)
- ASXL2 (ASXL transcriptional regulator 2)
- ATP2A2 (ATPase sarcoplasmic/endoplasmic reticulum Ca2+ transporting 2)
- ATP6V1E1 (ATPase H+ transporting V1 subunit E1)
- B4GALT2 (beta-1,4-galactosyltransferase 2)
- BAG3 (BAG cochaperone 3)
- C15orf40 (chromosome 15 open reading frame 40)
- CABYR (calcium binding tyrosine phosphorylation regulated)
- CCDC142 (coiled-coil domain containing 142)
- CCT3 (chaperonin containing TCP1 subunit 3)
- CDC25C (cell division cycle 25C)
- CENPT (centromere protein T)
- CHCHD2 (coiled-coil-helix-coiled-coil-helix domain containing 2)
- CLIC1 (CLIC family member 1)
- CNOT1 (CCR4-NOT transcription complex subunit 1)
- CNRIP1 (cannabinoid receptor interacting protein 1)
- CROT (carnitine O-octanoyltransferase)
- DDAH1 (dimethylarginine dimethylaminohydrolase 1)
- DDX3Y (DEAD-box helicase 3 Y-linked)
- DENR (density regulated re-initiation and release factor)
- DHX15 (DEAH-box helicase 15)
- DYNC1H1 (dynein cytoplasmic 1 heavy chain 1)
- DYNC2I2 (dynein 2 intermediate chain 2)
- EEF1A1 (eukaryotic translation elongation factor 1 alpha 1)
- EIF4G3 (eukaryotic translation initiation factor 4 gamma 3)
- ERC1 (ELKS/RAB6-interacting/CAST family member 1)
- EVL (Enah/Vasp-like)
- FARSA (phenylalanyl-tRNA synthetase subunit alpha)
- FBN3 (fibrillin 3)
- FLNA (filamin A)
- FSCN1 (fascin actin-bundling protein 1)
- FUS (FUS DNA/RNA binding protein)
- GATAD2B (GATA zinc finger domain containing 2B)
- GCN1 (GCN1 activator of EIF2AK4)
- GLYR1 (glyoxylate reductase 1 homolog)
- H2AC20 (H2A clustered histone 20)
- H2AC6 (H2A clustered histone 6)
- H2AC8 (H2A clustered histone 8)
- H3C13 (H3 clustered histone 13)
- H3C4 (H3 clustered histone 4)
- HECTD1 (HECT domain E3 ubiquitin protein ligase 1)
- HSPA1B (heat shock protein family A (Hsp70) member 1B)
- IQCE (IQ motif containing E)
- KHSRP (KH-type splicing regulatory protein)
- KIF16B (kinesin family member 16B)
- KLHL8 (kelch like family member 8)
- KPNA6 (karyopherin subunit alpha 6)
- LAMTOR5 (late endosomal/lysosomal adaptor, MAPK and MTOR activator 5)
- LDHB (lactate dehydrogenase B)
- LGTN (ligatin)
- LRP6 (LDL receptor related protein 6)
- MBNL1 (muscleblind like splicing regulator 1)
- MDFIC (MyoD family inhibitor domain containing)
- MFN2 (mitofusin 2)
- MIEN1 (migration and invasion enhancer 1)
- MKI67 (marker of proliferation Ki-67)
- MTSS2 (MTSS I-BAR domain containing 2)
- NABP2 (nucleic acid binding protein 2)
- NDUFS1 (NADH:ubiquinone oxidoreductase core subunit S1)
- NFYA (nuclear transcription factor Y subunit alpha)
- NFYC (nuclear transcription factor Y subunit gamma)
- NME2 (NME/NM23 nucleoside diphosphate kinase 2)
- NOP58 (NOP58 ribonucleoprotein)
- NT5DC2 (5'-nucleotidase domain containing 2)
- NUCLEOLIN (nucleolin multifunctional protein)
- NUF2 (NUF2 component of NDC80 kinetochore complex)
- NUP205 (nucleoporin 205)
- NUP210 (nucleoporin 210)
- PALB2 (partner and localizer of BRCA2)
- PEG10 (paternally expressed 10)
- PELO (pelota mRNA surveillance and ribosome rescue factor)
- PEX1 (peroxisomal biogenesis factor 1)
- PEX19 (peroxisomal biogenesis factor 19)
- PHF21A (PHD finger protein 21A)
- PITPNM1 (phosphatidylinositol transfer protein membrane associated 1)
- PKM (pyruvate kinase M1/2)
- PLP2 (proteolipid protein 2)
- POLG (DNA polymerase gamma, catalytic subunit)
- PRDM16 (PR/SET domain 16)
- PSMB5 (proteasome 20S subunit beta 5)
- PSMD4 (proteasome 26S subunit ubiquitin receptor, non-ATPase 4)
- PTPRF (protein tyrosine phosphatase receptor type F)
- PXN (paxillin)
- RAB5C (RAB5C, member RAS oncogene family)
- RACGAP1 (Rac GTPase activating protein 1)
- RBM33 (RNA binding motif protein 33)
- RBM39 (RNA binding motif protein 39)
- RBM6 (RNA binding motif protein 6)
- RHOA (ras homolog family member A)
- RPL15 (ribosomal protein L15)
- RPL21 (ribosomal protein L21)
- RPLP0 (ribosomal protein lateral stalk subunit P0)
- RPS24 (ribosomal protein S24)
- RPS7 (ribosomal protein S7)
- RUNDC3B (RUN domain containing 3B)
- SAPCD2 (suppressor APC domain containing 2)
- SEPHS1 (selenophosphate synthetase 1)
- SF1 (splicing factor 1)
- SF3B3 (splicing factor 3b subunit 3)
- SGTA (small glutamine rich tetratricopeptide repeat co-chaperone alpha)
- SKI (SKI proto-oncogene)
- SLC30A7 (solute carrier family 30 member 7)
- SMCHD1 (structural maintenance of chromosomes flexible hinge domain containing 1)
- SPAG5 (sperm associated antigen 5)
- SPRYD3 (SPRY domain containing 3)
- SRP68 (signal recognition particle 68)
- TIAM1 (TIAM Rac1 associated GEF 1)
- TLE4 (TLE family member 4, transcriptional corepressor)
- TMEM183A (transmembrane protein 183A)
- TMEM248 (transmembrane protein 248)
- TNKS2 (tankyrase 2)
- TOB2 (transducer of ERBB2, 2)
- TRAF4 (TNF receptor associated factor 4)
- TRIM28 (tripartite motif containing 28)
- TSC22D2 (TSC22 domain family member 2)
- TSN (translin)
- TUBA1C (tubulin alpha 1c)
- UBC (ubiquitin C)
- UHRF1 (ubiquitin like with PHD and ring finger domains 1)
- UNC13B (unc-13 homolog B)
- UQCR10 (ubiquinol-cytochrome c reductase, complex III subunit X)
- USP28 (ubiquitin specific peptidase 28)
- UTP14A (UTP14A small subunit processome component)
- VPS53 (VPS53 subunit of GARP complex)
- XRCC6 (X-ray repair cross complementing 6)
- YOD1 (YOD1 deubiquitinase)
- YWHAB (tyrosine 3-monooxygenase/tryptophan 5-monooxygenase activation protein beta)
- YWHAE (tyrosine 3-monooxygenase/tryptophan 5-monooxygenase activation protein epsilon)
- YY1 (YY1 transcription factor)
- ZNF35 (zinc finger protein 35)
- ZYX (zyxin)

Weak evidence from HITS-CLIP, PMID 19536157 (2):
ZNF236, SMC2

Weak evidence from HITS-CLIP, PMID 23313552 (3):
BRWD1, CEMIP2, FBXL18

Weak evidence from HITS-CLIP, PMID 23824327 (5):
- DERL2 (derlin 2)
- RBMS2 (RNA binding motif single stranded interacting protein 2)
- SERPINH1 (serpin family H member 1)
- SLC10A7 (solute carrier family 10 member 7)
- ZFP1 (ZFP1 zinc finger protein)

Weak evidence from Microarray, PMID 22942087 (21):
PCDHA6 SOX11 CHSY1 PCDHA13 ERBB4 MAP3K2 PCDHA2 PCDHA5 ACVR2B PCDHAC2 PCDHA11 PCDHA7 PCDHA4 PCDHA3 PCDHAC1 PCDHA10 PCDHA12 PCDHA8 CAMKK1 PCDHA1 MAPK10

Weak evidence from PAR-CLIP, HITS-CLIP, PMID 21572407 (1):
CHORDC1

Weak evidence from PAR-CLIP, PMID 20371350 (13):
AKT3, CDC27, CDK6, CPSF6, EXOC8, LYN, PAIP2, PNRC2, PRPS1L1, SHLD2, SRSF2, TMCC1, ZNF805

Weak evidence from PAR-CLIP, PMID 21572407 (9):
- AGO2 (argonaute RISC catalytic component 2)
- ZFP30 (ZFP30 zinc finger protein)
- RNPS1 (RNA binding protein with serine rich domain 1)
- SNX4 (sorting nexin 4)
- TSPAN13 (tetraspanin 13)
- C19orf12 (chromosome 19 open reading frame 12)
- PAFAH1B2 (platelet activating factor acetylhydrolase 1b catalytic subunit 2)
- PPP6C (protein phosphatase 6 catalytic subunit)
- FICD (FIC domain protein adenylyltransferase)

Weak evidence from PAR-CLIP, PMID 22012620 (10):
COG5, EXO5, GALNT3, HMBOX1, MKKS, PGPEP1, SLC25A36, VANGL1, ZBTB37, ZBTB5

Weak evidence from PAR-CLIP, PMID 22100165 (2):
ABLIM1, OIP5

Weak evidence from PAR-CLIP, PMID 22291592 (2):
- LRATD1 (LRAT domain containing 1)
- TRAT1 (T cell receptor associated transmembrane adaptor 1)

Weak evidence from PAR-CLIP, PMID 23446348 (3):
PPP1R14C STN1 MYLIP

Weak evidence from PAR-CLIP, PMID 23592263 (9):
CIAPIN1 RIMOC1 MAT2A DDX6 ARL6IP1 SLC19A3 UBN2 KPNA2 DYRK3

Weak evidence from PAR-CLIP, PMID 26701625 (4):
DNAJB14 EIF2S3 KLHDC10 PPP2R2A

Weak evidence from PAR-CLIP, PMID 27292025 (1):
- B3GALNT2 (beta-1,3-N-acetylgalactosaminyltransferase 2)

Weak evidence from Sequencing, PAR-CLIP, PMID 20371350 (4):
- CSTF2T (cleavage stimulation factor subunit 2 tau variant)
- MIDN (midnolin)
- TFAP2A (transcription factor AP-2 alpha)
- UBE2N (ubiquitin conjugating enzyme E2 N)

Weak evidence from Sequencing, PMID 20371350 (62):
FBXO28, ELAVL2, RNF44, ZKSCAN8, EIF2AK1, SPTSSA, ZNF571, POGZ, LYSMD1, PPP1R15B, NDUFB5, APOL2, ATXN1, TNIP1, TUB, TMEM132B, PANK3, RNF20, CTNNB1, CASP3, HNRNPA0, CCSAP, TMEM64, TMEM168, ATL2,
ZNF275, TOMM20, ARID1A, ACSL3, AGAP1, ZNF652, BRD1, NUFIP2, CYP1B1, GTF2E1, TIPARP, PDIK1L, TRPC3, LHFPL2, NDFIP1, LIMS1, RNF4, PLOD2, E2F3, UBE2J1, CXorf38, NR2C2AP, TDRP, PHF12, ASXL3,
SLC6A9, GID8, ABHD3, STAMBP, GPR107, KLF9, NHSL1, HIVEP1, PTBP3, SKIC8, HNRNPD, TMEM245
